# reglitazar
Type: synthetic organic

Targets:
1. Peroxisome proliferator-activated receptor-α [PPARA] (agonist; pEC50 5.7; human; PMID 9932726)
2. Peroxisome proliferator-activated receptor-γ [PPARG] (agonist, full agonist, non-selective; pEC50 7.1; human; PMID 9932726)